Curated chemical-gene interactions, Comparative Toxicogenomics Database
Organism: Sus scrofa

Effects on cell and tissue processes:
- [Bungarotoxins affects metabolic process] which results in increased abundance of the compound, in Serum (PMID 34343594)

Compound: Monoglycerides (MeSH D050178)
